1-naphthol
Danio rerio, Comparative Toxicogenomics Database, MeSH C029350

1-naphthol results in increased expression of protein:
- cyp1a (PMID 29094189)

Interactions in context:
- UGT1A1 protein results in increased glucuronidation of 1-naphthol (PMID 24728488)
- UGT1A7 protein results in increased glucuronidation of 1-naphthol (PMID 24728488)
- UGT1B1 protein results in increased glucuronidation of 1-naphthol (PMID 24728488)

Effects on cell and tissue processes:
- [1-naphthol affects larval behavior] which affects chemosensory behavior (PMID 29094189)
- 1-naphthol affects embryo development, in Embryo, Nonmammalian (PMID 29094189)
- [1-Methyl-4-phenyl-1,2,3,6-tetrahydropyridine affects hydrocarbon metabolic process] which results in decreased abundance of 1-naphthol, in Embryo, Nonmammalian (PMID 38925209)
- nicotinamide-beta-riboside inhibits the reaction [[1-Methyl-4-phenyl-1,2,3,6-tetrahydropyridine affects hydrocarbon metabolic process] which results in decreased abundance of 1-naphthol], in Embryo, Nonmammalian (PMID 38925209)
- 1-naphthol affects larval behavior (PMID 29094189)
- [1-naphthol affects larval behavior] which affects optomotor response (PMID 29094189)
- 1-naphthol affects larval development, in Yolk Sac (PMID 29094189)
- 1-naphthol affects larval development, in Body Regions (PMID 29094189)
